L-arginine biosynthesis in Vibrio vulnificus (strain YJ016)

Class: Amino-acid biosynthesis

Regulator: Arginine repressor, gene argR (VV0466), UniProt Q7MP98
  Location: Cytoplasm
  Function: Regulates arginine biosynthesis genes.

Sub-pathway: L-ornithine from N(2)-acetyl-L-ornithine (linear)
Step 1 of 1: Acetylornithine deacetylase, gene argE (VV3003), UniProt Q7MH69, EC 3.5.1.16
  N(2)-acetyl-L-ornithine + H2O = L-ornithine + acetate [RHEA:15941]
  Cofactors: Zn(2+), Co(2+), glutathione
  Location: Cytoplasm
  Evidence for the pathway: by sequence model

Sub-pathway: N(2)-acetyl-L-ornithine from L-glutamate
Step 1 of 4: Amino-acid acetyltransferase, gene argA (VV2611), UniProt Q7MIA6, EC 2.3.1.1
  L-glutamate + acetyl-CoA = N-acetyl-L-glutamate + CoA + H(+) [RHEA:24292]
  Location: Cytoplasm
  Evidence for the pathway: by sequence model
Step 2 of 4: Acetylglutamate kinase, gene argB (VV3001), UniProt Q7MH71, EC 2.7.2.8
  N-acetyl-L-glutamate + ATP = N-acetyl-L-glutamyl 5-phosphate + ADP [RHEA:14629]
  Location: Cytoplasm
  Evidence for the pathway: by sequence model
Step 3 of 4: N-acetyl-gamma-glutamyl-phosphate reductase, gene argC (VV3002), UniProt Q7MH70, EC 1.2.1.38
  N-acetyl-L-glutamate 5-semialdehyde + phosphate + NADP(+) = N-acetyl-L-glutamyl 5-phosphate + NADPH + H(+) [RHEA:21588]
  Location: Cytoplasm
  Evidence for the pathway: by sequence model
Step 4 of 4: Acetylornithine aminotransferase, gene argD (VV3054), UniProt Q7MH19, EC 2.6.1.11
  N(2)-acetyl-L-ornithine + 2-oxoglutarate = N-acetyl-L-glutamate 5-semialdehyde + L-glutamate [RHEA:18049]
  Cofactors: pyridoxal 5'-phosphate
  Location: Cytoplasm
  Evidence for the pathway: by sequence model

Sub-pathway: carbamoyl phosphate from bicarbonate
Step 1 of 1: Carbamoyl phosphate synthase small chain, gene carA (VV0624), UniProt Q7MNU1, EC 6.3.5.5
  hydrogencarbonate + L-glutamine + 2 ATP + H2O = carbamoyl phosphate + L-glutamate + 2 ADP + phosphate + 2 H(+) [RHEA:18633]
  L-glutamine + H2O = L-glutamate + NH4(+) [RHEA:15889]
  Evidence for the pathway: by sequence model
Step 1 of 1: Carbamoyl phosphate synthase large chain, gene carB (VV0625), UniProt Q7MNU0, EC 6.3.4.16, 6.3.5.5
  hydrogencarbonate + L-glutamine + 2 ATP + H2O = carbamoyl phosphate + L-glutamate + 2 ADP + phosphate + 2 H(+) [RHEA:18633]
  hydrogencarbonate + NH4(+) + 2 ATP = carbamoyl phosphate + 2 ADP + phosphate + 2 H(+) [RHEA:18029]
  Cofactors: Mg(2+), Mn(2+)
  Function: Large subunit of the glutamine-dependent carbamoyl phosphate synthetase (CPSase). CPSase catalyzes the formation of carbamoyl phosphate from the ammonia moiety of glutamine, carbonate, and phosphate donated by ATP, constituting the first step of 2 biosynthetic pathways, one leading to arginine and/or urea and the other to pyrimidine nucleotides. The large subunit (synthetase) binds the substrates ammonia (free or transferred from glutamine from the small subunit), hydrogencarbonate and ATP and carries out an ATP-coupled ligase reaction, activating hydrogencarbonate by forming carboxy phosphate which reacts with ammonia to form carbamoyl phosphate.
  Evidence for the pathway: by sequence model

Sub-pathway: L-arginine from L-ornithine and carbamoyl phosphate
Step 1 of 3: Ornithine carbamoyltransferase, gene argF (VV2919), UniProt Q7MHF2, EC 2.1.3.3
  carbamoyl phosphate + L-ornithine = L-citrulline + phosphate + H(+) [RHEA:19513]
  Location: Cytoplasm
  Evidence for the pathway: by sequence model
Step 2 of 3: Argininosuccinate synthase, gene argG (VV3000), UniProt Q7MH72, EC 6.3.4.5
  L-citrulline + L-aspartate + ATP = 2-(N(omega)-L-arginino)succinate + AMP + diphosphate + H(+) [RHEA:10932]
  Location: Cytoplasm
  Evidence for the pathway: by sequence model
Step 3 of 3: Bifunctional protein ArgH, gene argH (VV2999), UniProt Q7MH73, EC 4.3.2.1, 2.3.1.-
  2-(N(omega)-L-arginino)succinate = fumarate + L-arginine [RHEA:24020]
  Location: Cytoplasm
